Reaction: 2 dopamine + O2 = 2 dopamine quinone + 2 H2O
Mass and charge balanced.
Compounds:
- dopamine (MNXM205; chebi:59905), C8H12NO2, charge 1, SMILES [NH3+]CCC1=CC=C(O)C(O)=C1
- O2 (MNXM735438; chebi:15379), O2, charge 0, SMILES O=O
- dopamine quinone (MNXM5727; chebi:167191), C8H10NO2, charge 1, SMILES [NH3+]CCC1=CC(=O)C(=O)C=C1
- H2O (WATER; mnx:WATER), H2O, charge 0, SMILES [H]O[H]

The same reaction in each source database:
- BiGG: 2 H2O H2O + 2 Dopamine o-quinone = O2 O2 + 2 Dopamine
- KEGG: 2 Dopamine + Oxygen <=> 2 Dopamine quinone + 2 H2O
- MetaCyc: 2 dopamine + dioxygen => 2 dopamine quinone + 2 H2O
- Rhea: 2 dopamine + O2 = 2 dopamine quinone + 2 H2O
- SABIO-RK: O2 + 2 Dopamine = 2 H2O + 2 Dopamine quinone
- ModelSEED: O2 + 2 Dopamine = 2 H2O + 2 Dopamine quinone
- VMH: O2 + 2 Dopamine => 2 Water + 2 dopamine o-quinone

Names: Tyrosinase: Dopamine Oxidation; dopamine:oxygen oxidoreductase; R08832; catechol oxidase; tyrosinase
EC numbers: 1.10.3; 1.10.3.-; 1.10.3.1 (catechol oxidase); 1.14.18.1 (tyrosinase)
Source identifiers: BiGG TYRDOPOX, KEGG R08832, MetaCyc RXN-8623, Rhea 66600, SABIO-RK 11656, ModelSEED rxn13968, VMH TYRDOPOX
MetaNetX MNXR112326
